A biochemical reaction

Equation:
1-Alkyl-2-acylglycerol + UDP-alpha-D-galactose <=> Galactosyl-1-alkyl-2-acylglycerol + UDP

Compounds:
UDP (C00015, C9H14N2O12P2)
UDP-alpha-D-galactose (C00052, C15H24N2O17P2)
1-Alkyl-2-acylglycerol (C03201, C4H6O4R2)
Galactosyl-1-alkyl-2-acylglycerol (C20859, C10H16O9R2)

Substrate-product pairs:
UDP / UDP-alpha-D-galactose (RC00005)
1-Alkyl-2-acylglycerol / Galactosyl-1-alkyl-2-acylglycerol (RC00059)

Pathways:
Ether lipid metabolism (map00565)
Metabolic pathways (map01100)

Modules:
Sulfoglycolipids biosynthesis, ceramide/1-alkyl-2-acylglycerol => sulfatide/seminolipid (M00067)

Name of this reaction: UDP-alpha-D-galactose:1-alkyl-2-acylglycerol 3-beta-D-galactosyl-transferase
KEGG reaction R10804

Enzymes:
N-acylsphingosine galactosyltransferase (EC 2.4.1.47)

Orthologs:
ceramide galactosyltransferase (CGT, UGT8, K04628): human UGT8
